Smoothened-Dependent and -Independent Hedgehog Signaling Pathway in Tumorigenesis
The Role of Smoothened-Dependent and -Independent Hedgehog Signaling Pathway in Tumorigenesis. Jian Yi Chai, et al. Biomedicines. 2021 Sep;9(9):1188. PMC8466551, F6

A schematic representation of the Smoothened (SMO)-independent regulation of glioma-associated oncogene homolog (GLI) transcription factors by oncogenic pathways. As shown above, GLI transcription factors can be regulated at the protein or transcriptional level depending on the oncogenic pathway involved. In the mitogen-activated protein kinase (MAPK)/ extracellular-signal-regulated kinase (ERK) pathway, sonic hedgehog (Shh) produced by tumor cells activates hedgehog (Hh)/GLI signaling in the stromal cells, leading to the upregulation of vascular endothelial growth factor A (VEGFa). Paracrine feedback of VEGFa to tumor cells is initiated upon binding of the VEGFa to neuropilin 2 (NRP2), which induces α6β1 integrin-mediated activation of kirsten rat sarcoma 2 viral oncogene homolog (KRAS)/ mitogen-activated protein kinase kinase (MEK)/ERK cascade. Active ERK1 then phosphorylates GLI1 protein, leading to its activation. Oncogenic KRAS mutations also lead to the constitutive activation of the MAPK/MEK/ERK pathway, consequently promoting GLI1 phosphorylation and activation. In the phosphoinositide 3-kinase (PI3K)/protein kinase B (AKT)/mechanistic target of rapamycin kinase (mTOR)pathway, tumor necrosis factor-alpha (TNFα) stimulation results in the activation of the mTOR complex, which in turn activates S6K2. Consequently, activated S6K2 phosphorylates glycogen synthase kinase 3 beta (GSK3β) at serine 9, leading to its inactivation. Inactivated GSK3β is not able to phosphorylate GLI1, relieving the inhibition of GSK3β on GLI1. Activation of the mTOR complex also activates S6K1 by phosphorylation, and activated S6K1, in turn, phosphorylate GLI1 at Ser9 to promote its activation. In the Wnt/β-catenin pathway, stromal cells produced Wnt3a that binds to the LRP5/6 receptor. The signal is then transduced to β-catenin, which forms a complex with T-cell factor 4 (TCF-4). The β-catenin-TCF-4 complex upregulates the protein expression of coding region determinant binding protein (CRD-BP), which stabilizes GLI1 mRNA and consequently enhances GLI1 protein levels. In the transforming growth factor-β (TGF-B)/SMAD pathway, stimulation by TGF-β results in the activation of SMAD2/3. SMAD2/3 cooperates with the β-catenin-TCF-4 complex to upregulate the expression of GLI2 by binding to the SMAD and TCF binding site within the GLI2 promoter. In the nuclear factor kappa B (NFκB) pathway, the p65 subunit of the NFκB complex binds to the kB binding site within the GLI1 promoter to initiate its transcription. Red upward triangle-headed arrow: upregulation.

Candidate Homo sapiens genes, from OCR of the figure and alias matching: SHH, VEGFA, NRP2, KRAS, MTOR, CTNNB1, LRP6, LRP5, GLI2
